Candidate Homo sapiens genes, from OCR of the figure and alias matching: PDGFC, SMAD7, PDGFA, PDGFB, MAPK13, MAPK14, MAPK12, PARD6A, FGF7, HRAS, KRAS, NRAS, RHOA, SHC3, FGF8, SMAD6, SMAD1, SMAD2, SKIL, SMAD4, SMAD5, ERBB2, SMAD3, SMAD9, PDGFD, PDGFRA, HGF, MAP2K2, MAP2K1, MTOR, CDH2, MAPK11, FGF2, FGF3, FGF5, FGF6, TGFBR1, TGFBR2, TWIST2, VEGFA, PDGFRB, MAPKAPK5, BRAF, ARAF, RAF1, FGF14, FGF20, FGF21, FGF22, FGF23, SHC2, SHC4, SHC1, PTPN11, FGFR2, FGFR4, FGFRL1, FRS2, GAB1, GRB2, GSKIP, AKT3, AKT1, MET, HMGA2, ID2, IGF1R, SNAI1, SNAI2, SOS1, SOS2, SPHK1, STAT3, TGFB1, TGFB2, FLT1, FGF18, FGF17, FGF16, ZEB1, FLT4, KDR, CEBPD, FGF13, FGF1, MAPK1, MAPK3, FGF19, AKT2, BAD, EGF, ETS1, FGFR1, FGFR3, EGFR, FGF10, FGF4, ELAVL1, FGF9, CELF1, SMURF1, FGF11, FGF12, CDH1

Caption: AREs and GREs in growth factor signaling.A. Schematic representation of tumor growth factor receptors (TGFR), vascular endothelial, epidermal, platelet-derived, or insulin growth factor receptors (VEGFR, EGFR, IGFR, PTDGFR) signaling. Signals transmitted through the tyrosine kinase family (RTK) receptors are directed through several major kinase signaling cascades, such as RAS/RAF/MEK/ERK and PI3/Akt/mTOR/GSK3 pro-survival pathways.B. Schematic representation of NOTCH and WNT/β-catenin signal-transduction components that differentially function in a growth factor- and hypoxia- dependent manner. Frizzle and NOTCH receptors transduce a range of intracellular signals that alter the rate of proliferation and production of growth factors and markers of EMT through the post-transcriptional mechanisms. GRE-containing transcripts (shown in grey) represent direct binding targets of CELF1 in normal cells, as determined by RNA-immunoprecipitation assays [, ]. These transcripts exhibit a switch in their binding preferences from CELF1 in normal cells [, ] to ELAVL1 in malignant cells []. Transcripts in yellow contain AREs. Nodes labeled as ZFP36, ELAVL1, CELF1, are experimentally validated functional mRNA targets of ZFP36, ELAVL1, or CELF1. Pentagon-shaped nodes represent transcripts encoding kinases. Arrows indicate direct interactions and/or activations. This network diagram was built using Ingenuity Pathway Assistant Software.
Paper: Post-transcriptional regulation of cytokine and growth factor signaling in cancer. Irina Vlasova St. Louis, et al. Cytokine Growth Factor Rev. ;33:83-93. PMC5337147, F2a
Pathway figure: Post-transcriptional regulation of cytokine and growth factor signaling in cancer
